Pathway: riboflavin biosynthesis
Organism: Kosmotoga olearia (strain ATCC BAA-1733 / DSM 21960 / TBF 19.5.1)

Class: Cofactor biosynthesis

Sub-pathway: riboflavin from 2-hydroxy-3-oxobutyl phosphate and 5-amino-6-(D-ribitylamino)uracil
Step 1 of 2: 6,7-dimethyl-8-ribityllumazine synthase, gene ribH (Kole_1234), UniProt C5CJ15, EC 2.5.1.78
  (2S)-2-hydroxy-3-oxobutyl phosphate + 5-amino-6-(D-ribitylamino)uracil = 6,7-dimethyl-8-(1-D-ribityl)lumazine + phosphate + 2 H2O + H(+) [RHEA:26152]
  Evidence for the pathway: by sequence model
